Reaction: H+ + NADPH + O2 + Benzoate <-> H2O + NADP+ + 4-Hydroxybenzoate (SABIO-RK)

Aspergillus niger: benzoate 4-monooxygenase (EC 1.14.14.92), bphA (A2QTW5). Source: Purification and characterization of benzoate-para-hydroxylase, a cytochrome P450 (CYP53A1), from Aspergillus niger (PMID 11594739).
  O2 + Benzoate + H+ + NADPH => 4-Hydroxybenzoate + NADP+ + H2O